MNXR113589: agroclavine:NADP+ oxidoreductase

Reaction: didehydroagroclavine + H(+) + NADPH = agroclavine + NADP(+)
Mass and charge balanced.
Compounds:
- didehydroagroclavine (MNXM1100307; chebi:65036), C16H17N2, charge 1, SMILES CC1=C[C@@H]2C3=CC=CC4=C3C(=CN4)C[C@H]2[N+](C)=C1
- H(+) (MNXM1; mnx:PROTON), H, charge 1, SMILES [H+]
- NADPH (MNXM738702; chebi:57783), C21H26N7O17P3, charge -4, SMILES NC(=O)C1=CN([C@@H]2O[C@H](COP(=O)([O-])OP(=O)([O-])OC[C@H]3O[C@@H](N4C=NC5=C4N=CN=C5N)[C@H](OP(=O)([O-])[O-])[C@@H]3O)[C@@H](O)[C@H]2O)C=CC1
- agroclavine (MNXM40469; chebi:65042), C16H19N2, charge 1, SMILES CC1=C[C@@H]2C3=C4C(=CNC4=CC=C3)C[C@H]2[NH+](C)C1
- NADP(+) (MNXM5; chebi:58349), C21H25N7O17P3, charge -3, SMILES NC(=O)C1=CC=C[N+]([C@@H]2O[C@H](COP(=O)([O-])OP(=O)([O-])OC[C@H]3O[C@@H](N4C=NC5=C4N=CN=C5N)[C@H](OP(=O)([O-])[O-])[C@@H]3O)[C@@H](O)[C@H]2O)=C1
EC numbers: 1.5.1.46 (agroclavine dehydrogenase)

The same reaction in each source database:
- KEGG R10229 (agroclavine:NADP+ oxidoreductase): Agroclavine + NADP+ <=> 6,8-Dimethyl-6,7,8,9-tetradehydroergoline + NADPH + H+
- MetaCyc RXN-11390: agroclavine + NADP+ <= 6,8-dimethyl-6,7,8,9-tetradehydroergoline + NADPH + H+
- Rhea 34059: agroclavine + NADP(+) = didehydroagroclavine + NADPH + H(+)
- ModelSEED rxn40088 (agroclavine:NADP+ oxidoreductase): NADP + Agroclavine = NADPH + H+ + 6,8-Dimethyl-6,7,8,9-tetradehydroergoline
